MNXR132861: cytokinin dehydrogenase

Reaction: Reduced acceptor (MNXM1102420) + 3-methyl-2-butenal (MNXM1359) + adenine (MNXM168) = 3-(3,4-dihydroxyphenyl)propanoate (MNXM3476) + N(6)-dimethylallyladenine (MNXM727256) + H2O (WATER)
Not balanced or not checked.
Compounds:
- Reduced acceptor (MNXM1102420; sabiorkM:3063)
- 3-methyl-2-butenal (MNXM1359; chebi:15825), C5H8O, charge 0, SMILES CC(C)=CC=O
- adenine (MNXM168; chebi:16708), C5H5N5, charge 0, SMILES NC1=C2N=CNC2=NC=N1
- 3-(3,4-dihydroxyphenyl)propanoate (MNXM3476; chebi:58744), C9H9O4, charge -1, SMILES O=C([O-])CCC1=CC=C(O)C(O)=C1
- N(6)-dimethylallyladenine (MNXM727256; chebi:17660), C10H13N5, charge 0, SMILES CC(C)=CCNC1=C2N=CNC2=NC=N1
- H2O (WATER; mnx:WATER), H2O, charge 0, SMILES [H]O[H]
EC numbers: 1.5.99.12 (cytokinin dehydrogenase)

The same reaction in each source database:
- SABIO-RK 6663: H2O + N6-(delta2-Isopentenyl)-adenine + Hydrocaffeic acid = Adenine + Reduced acceptor + 3-Methylbut-2-enal
